Organism: Yersinia pestis bv. Antiqua (strain Angola)

Sub-pathway: AMP from IMP
Step 1 of 2: Adenylosuccinate synthetase, gene purA (YpAngola_A0694), UniProt A9QYM6, EC 6.3.4.4
  IMP + L-aspartate + GTP = N(6)-(1,2-dicarboxyethyl)-AMP + GDP + phosphate + 2 H(+) [RHEA:15753]
  Cofactors: Mg(2+)
  Location: Cytoplasm
  Function: Plays an important role in the de novo pathway of purine nucleotide biosynthesis. Catalyzes the first committed step in the biosynthesis of AMP from IMP.
  Evidence for the pathway: by sequence model

Pathway: AMP biosynthesis via de novo pathway (purine metabolism) in Yersinia pestis bv. Antiqua (strain Angola).
